PZP (Homo sapiens): relations recorded in Comparative Toxicogenomics Database
Gene-to-gene relations here were derived automatically, often by joining two papers through a shared chemical. They need not mean that one gene acts on the other.

PZP has its state changed by ABCB1 [PMID 23896426, 25728017]; ABCG2 [PMID 23896426, 37660740]; ALAD [PMID 16341691, 19515364, 20510440, 23896426, 30025905, 30081045]; ALDH2 [PMID 23896426, 28212632]; BACH1 [PMID 23896426, 36096218]; CA1 [PMID 23720494, 23896426]; EGF [PMID 1502195, 23896426]; ESR1 [PMID 23896426, 31689473]; GCLC [PMID 23896426]; GCLM [PMID 23896426, 25728017]; GSTT1 [PMID 23896426, 25728017]; HECTD4 [PMID 23896426, 28212632]; HSPA1B [PMID 16513158, 23896426]; IFNA1 [PMID 16005709, 23896426]; IFNA13 [PMID 16005709, 23896426]; IFNG [PMID 19306086, 23896426]; IL1A [PMID 1502195, 9278552, 23896426]; IL1B [PMID 1502195, 23896426]; IL6 [PMID 16513158, 20471814, 21333594, 23896426]; LEP [PMID 10965932, 23896426]; MCOLN1 [PMID 20864526, 23896426]; MIR182 [PMID 22045813, 23896426]; MIR183 [PMID 22045813, 23896426]; MIR96 [PMID 22045813, 23896426]; MT1A [PMID 22995156, 23896426].
PZP has its state changed by MT2A [PMID 20303360, 21328412, 22005883, 23896426]; MYL2 [PMID 23896426, 28212632]; NBDY [PMID 23720494, 23896426]; NGB [PMID 19154338, 23896426]; PPCDC [PMID 23720494, 23896426]; PSEN1 [PMID 21239495, 23896426]; SLC11A2 [PMID 12388109, 19306086, 22562489, 23896426, 25483413, 28904291]; SLC30A1 [PMID 18615482, 23896426]; SLC30A2 [PMID 17065149, 17126599, 17349999, 19494234, 19496757, 23896426]; SLC30A3 [PMID 17349999, 23896426]; SLC30A5 [PMID 17234632, 23896426]; SLC30A8 [PMID 16984975, 23896426]; SLC39A1 [PMID 11301334, 12888280, 14525987, 15322118, 17126599, 23896426 and 1 more]; SLC39A14 [PMID 23896426, 28904291]; SLC39A4 [PMID 12801924, 14709598, 15322118, 17126599, 17202136, 23896426]; SLC39A6 [PMID 12839489, 17126599, 18272141, 23896426]; SLC39A8 [PMID 18390834, 22345571, 23896426, 26102734, 34822840]; SLC47A1 [PMID 23896426, 27871888]; SLC47A2 [PMID 23896426, 27871888]; SLC4A7 [PMID 17687451, 23896426]; SLC8A1 [PMID 10329968, 23896426]; STIM1 [PMID 23896426, 24953315]; TNF [PMID 7532385, 16513158, 19306086, 22345571, 23896426]; TRPC1 [PMID 23896426, 24953315]; TRPM7 [PMID 23896426, 30770447, 32080757].
PZP has its state changed by TRPV5 [PMID 23896426, 23968883]; TRPV6 [PMID 21146870, 23896426, 23968883]; VDR [PMID 19515364, 20692022, 23433214, 23896426].
PZP is affected by 17beta-estradiol [PMID 16705744]; 8-Br-cAMP [PMID 22079614]; Arsenic Trioxide [PMID 20458559]; Licochalcone B [PMID 33647349]; Zinc deficiency; aflatoxin B1 [PMID 19770486, 27153756]; benzo[a]pyrene [PMID 22316170, 27901495]; bis(2-ethylhexyl) phthalate [PMID 31163220]; bisphenol A [PMID 31601247]; cadmium atom; carmustine [PMID 15980968]; chromium(6+) [PMID 28596144]; copper(II) sulfate [PMID 19549813]; genistein [PMID 16705744]; ivermectin [PMID 32959892]; lead(0); nickel atom; ozone [PMID 35430440]; phenobarbital [PMID 19159669]; sodium arsenite [PMID 29301061, 37682722]; valproic acid [PMID 29154799].